Pathway figure: Mitochondrial complex I dysfunction in patients with BD could lead to increased release of superoxide anions, resulting in greater reactive oxygen species (ROS) production
Paper: The Potential Role of the NLRP3 Inflammasome as a Link between Mitochondrial Complex I Dysfunction and Inflammation in Bipolar Disorder. Helena Kyunghee Kim, et al. Neural Plast. 2015;2015:408136. PMC4444590, F1
Candidate Homo sapiens genes, from OCR of the figure and alias matching: CSP1, NLRP3, IL1B

Caption: Mitochondrial complex I dysfunction in patients with BD could lead to increased release of superoxide anions, resulting in greater reactive oxygen species (ROS) production. This release of ROS causes a conformational change in NLRP3 such that the pyrin domain (PYD) becomes available recruit ASC. The combining of NLRP3 and ASC that allows for the recruitment of caspase 1 (csp1) through ASC's CARD domain, causing the formation of the NLRP3 inflammasome. The inflammasome then migrates to the mitochondria, allowing it to be close to the site of damage. Activated NLRP3 inflammasome releases caspase 1 into the cytosol, which then cleaves and activates two downstream cytokines, Il-1beta and Il-18, causing them to be released into the extracellular space. These two cytokines cause the activation of downstream pathways, which may differ depending on the type of immune cell. Indeed, NLRP3 inflammasome activation may underlie the different patterns of cytokine activation observed in the brain and peripheral samples of patients with BD, where alterations in cytokines pertaining to the IL-1 pathway have been reported for the brain, while a more general pattern of cytokine activation involving IL-6 and TNF-alpha has been reported in the periphery. Cytokine activation in the periphery can lead to various immune disorders, including cardiovascular disease and diabetes, while, in the brain, it could lead to alterations in neurotransmitters and neurodegeneration.
